GRK5 (G protein-coupled receptor kinase 5)
Signalling relations curated in SPIKE. Organism: Homo sapiens.

- Interacts with: RCVRN (IP) [PMID 16713569]